SHOX: pathway-derived functional interactions
Reactome functional interaction network. Organism: Homo sapiens.

- SHOX is acted on by [expression control] BCL11A, EGR1, EP300, HDAC2, NANOG, POU5F1, RAD21, SP1, YY1.